Source: MetaCyc pathway diagram

Processes:
1. ATP + a jasmonate + leu => AMP + H+ + diphosphate + a jasmonoyl-L-leucine
   catalysed by: jasmonoyl-amino acid synthetase
2. phe + ATP + a jasmonate => AMP + a jasmonoyl-L-phenylalanine + H+ + diphosphate
3. ATP + a jasmonate + val => diphosphate + H+ + AMP + a jasmonoyl-L-valine
   catalysed by: jasmonoyl-amino acid synthetase
4. a jasmonate + ile + ATP => H+ + AMP + diphosphate + a jasmonoyl-L-isoleucine
   catalysed by: jasmonoyl-amino acid synthetase; jasmonoyl-amino acid synthetase [cytoplasm]
5. 1-aminocyclopropane-1-carboxylate + a jasmonate + ATP => a jasmonoyl-1-aminocyclopropane-1 carboxylate + diphosphate + H+ + AMP

Pathway name: jasmonoyl-amino acid conjugates biosynthesis I

Identifier: PWY-6220
